Carbohydrate metabolism

Organism: Oryza sativa
Source: Plant Reactome R-OSA-2883407; GO: carbohydrate metabolic process (GO:0005975)

Part of: Metabolism and regulation
Sub-pathways:
- CMP-KDO biosynthesis II (from D-arabinose 5-phosphate)
- Cytosolic glycolysis
- Plastid glycolysis
- Calvin cycle
- Dolichyl-diphosphooligosaccharide biosynthesis
- Stachyose biosynthesis
- Cellulose biosynthesis
- Starch biosynthesis
- Sucrose biosynthesis
- GDP-D-rhamnose biosynthesis
- GDP-L-fucose biosynthesis I (from GDP-D-mannose)
- GDP-mannose metabolism
- Peptidoglycan biosynthesis I
- UDP-D-glucuronate biosynthesis (from myo-inositol)
- UDP-D-xylose biosynthesis
- UDP-L-arabinose biosynthesis and transport
- UDP-D-apiose biosynthesis
- Fructan biosynthesis
- Fructan degradation
- Galactose degradation II
- Glycerol degradation I
- Mannose degradation
- Trehalose biosynthesis I
- Trehalose degradation II
- Xylan biosynthesis
- Xyloglucan biosynthesis
- Xylogalacturonan biosynthesis
- Xylose degradation

Participating genes (sub-pathways included) (229): AGPL1, AGPL2, AGPL3, AGPL4, AGPS1, AGPS2, CESA1, CESA2, CESA4, CESA7, CESA8, CESA9, CIN4, CIN7, CSLA6, CSLD1, CSLD2, CSLD3, CSLD4, CSLD5, FBA1, FBA2, FBA3, GAPC1, GT2, GT3, GT4, GT43A, GT43E, GT43H, GT5, GT6, GT7, HXK10, HXK3, HXK4, IRX14, ISA1, ISA2, ISA3, LOC4332258, LOC4339426, LOC4344351, LOC4346094, LOC4346906, LOC_OS01G05490.1, LOC_OS01G07720, LOC_OS01G09460.1, LOC_OS01G09570.1, LOC_OS01G15910, LOC_OS01G21320.1, LOC_OS01G52450.1, LOC_OS01G53680.1, LOC_OS01G53930.1, LOC_OS01G58610, LOC_OS01G60190.1, LOC_OS02G02110.1, LOC_OS02G45580.1, LOC_OS02G48360.1, LOC_OS03G14450.1, LOC_OS03G17230.1, LOC_OS03G21260.1, LOC_OS03G30934, LOC_OS04G55410, LOC_OS04G58110.1, LOC_OS05G09500.1, LOC_OS05G29990.1, LOC_OS05G40420.1, LOC_OS05G44760.1, LOC_OS05G45590.1, LOC_OS06G04270, LOC_OS06G04510.1, LOC_OS06G08810, LOC_OS06G13810.1, LOC_OS06G22060.1, LOC_OS07G08340.1, LOC_OS07G26540.1, LOC_OS07G47700.1, LOC_OS07G49110, LOC_OS08G25720.1, LOC_OS09G02540, LOC_OS09G21170.1, LOC_OS09G30240.1, LOC_OS10G08550.1, LOC_OS10G42100.1, LOC_OS11G07020.1, LOC_Os02g39960, LOC_Os02g54820, LOC_Os03g12360, LOC_Os03g18820, LOC_Os04g16680, LOC_Os05g44210, LOC_Os06g10920, LOC_Os06g10950, LOC_Os09g20990, LOC_Os09g22090, LOC_Os12g32130, LOC_Os12g43664, MURE, Os01g0118000, Os01g0127900, Os01g0199900, Os01g0580100, Os01g0720600, Os01g0841600, Os01g0856900, Os01g0969100, Os02g0106100, Os02g0141300, Os02g0169300, Os02g0177900, Os02g0202400, Os02g0698000, Os02g0764200, Os02g0764400, Os02g0791500, Os03g0129300, Os03g0144800, Os03g0184300, Os03g0184550, Os03g0267300, Os03g0278200, Os03g0316200, Os03g0670200, Os03g0712700, Os03g0776000, Os03g0781400, Os03g0832600, Os04g0224900, Os04g0266900, Os04g0306400, Os04g0459500, Os04g0535600, Os04g0624600, Os05g0121900, Os05g0494500, Os05g0561500, Os06g0137700, Os06g0212100, Os06g0212400, Os06g0256500, Os06g0258900, Os06g0367100, Os06g0476200, Os06g0561000, Os06g0608700, Os06g0652400, Os06g0664200, Os06g0668200, Os06g0680900, Os07g0176900, Os07g0188700, Os07g0209100, Os07g0412100, Os07g0447800, Os07g0523600, Os07g0640200, Os07g0661100, Os07g0669100, Os08g0120600, Os08g0187800, Os08g0334900, Os09g0427800, Os09g0458100, Os09g0504000, Os09g0505700, Os09g0535000, Os10g0189100, Os10g0521000, Os10g0571300, Os11g0139400, Os11g0217300, Os11g0600900, Os12g0136100, Os12g0210800, OsJ_16991, OsJ_29149, OsPUL, OsSBE4, PMM, Q0D9R8, RBCS, RBCS1, RBE3, RFS, RPE, SBE1, SPP1, SPP2, SPP3, SPS1, SPS2, SPS3, SPS4, SPS5, SS1, SSII-1, SSII-2, SSII-3, SSIIIA, SUS1, SUS2, SUS3, SUS4, SUS5, SUS6, SUS7, TPP2, UAM1, UAM2, UAM3, UAfT-1, UEL-1, UEL-2, UEL-3, UGD1, UGD2, UGD3, UGD4, UGD5, UGE-2, UGE-3, UGE-4, UGP, USP, UXS-3, WAXY, XAX1, pgi
Oryza sativa Indica Group genes: OsI_07155, OsI_31278